Organism: Homo sapiens
Source: CORUM
Cell line: heart muscle
Purification: coimmunoprecipitation; pull down
Reference: PMID 11799244

Subunits (5):
- AKAP9 (A-kinase anchoring protein 9): A-kinase anchor protein 9
- KCNQ1 (potassium voltage-gated channel subfamily Q member 1): Potassium voltage-gated channel subfamily KQT member 1
- PPP1CA (protein phosphatase 1 catalytic subunit alpha): Serine/threonine-protein phosphatase PP1-alpha catalytic subunit
- PRKACA (protein kinase cAMP-activated catalytic subunit alpha): cAMP-dependent protein kinase catalytic subunit alpha
- PRKAR2A (protein kinase cAMP-dependent type II regulatory subunit alpha): cAMP-dependent protein kinase type II-alpha regulatory subunit

Complex: KCNQ1 macromolecular complex
This complex is required for beta adrenergic receptor modulation of the KCNQ1-KCNE1 potassium channel.
Functions: monoatomic ion channel activity; cAMP-mediated signaling; response to stimulus
